Pathway figure: Proposed mechanism of action underlying the fast and sustained antidepressant effects of ketamine
Paper: Novel Targets for Fast Antidepressant Responses: Possible Role of Endogenous Neuromodulators. Anderson Camargo, et al. Chronic Stress (Thousand Oaks). 2019 Jan-Dec;3:2470547019858083. PMC7219953, Figure 1
Automatic matches of the figure's words to Homo sapiens gene names (unchecked): BDNF, MTOR, GSK3B

Caption: The proposed mechanism of action underlying the fast and sustained antidepressant effects of ketamine. It is postulated that ketamine acts antagonizing NMDAR in GABAergic interneurons (a), thereby decreasing inhibitory action of this system on glutamatergic tonus (b). Thus, glutamatergic neurons release glutamate-containing vesicles in the synaptic cleft, which preferentially activates AMPAR, since NMDAR is antagonized by ketamine (c). Upon activation, AMPAR induces a transient sodium influx that depolarizes the cell and activates VDCC, which induces exocytosis of BDNF-containing vesicles. Released BDNF, in turn, activates TrkB receptors. Upon activation, TrkB stimulates signaling pathways, particularly PI3K/Akt/mTOR-mediated pathway. This signaling pathway culminates in the synthesis of synaptic proteins such as synapsin, PSD-95 (which anchors AMPAR), and AMPAR subunit 1 (GluA1), which are inserted to the cell membrane, contributing to synaptogenesis and rapid antidepressant effect of ketamine (d). 4E-BP: eukaryotic initiation factor 4E-binding protein; Akt: protein kinase B; AMPAR: alpha-amino-3-hydroxy-methyl-5-4-isoxazole propionic acid receptor; BDNF: brain-derived neurotrophic factor; GluA1: AMPA receptor subunit 1; GSK-3β: glycogen synthase kinase 3β; mTOR: mechanistic target of rapamycin; NMDAR: N-methyl-D-aspartate receptor; p70S6K: 70 kDa ribosomal protein S6 kinase; PI3K: phosphatidylinositol 3-kinase; PSD-95: postsynaptic density protein-95 kDa; TrkB: tropomyosin receptor kinase B; VDCC: voltage-dependent calcium channels. Figure designed using images from Servier Medical Art and Mind the Graph.
